Thiamine diphosphate biosynthesis in Escherichia coli (strain K12 / MC4100 / BW2952)

Class: Cofactor biosynthesis

Member: Phosphomethylpyrimidine synthase, gene thiC (BWG_3654), UniProt C5A0T5, EC 4.1.99.17
  5-amino-1-(5-phospho-beta-D-ribosyl)imidazole + S-adenosyl-L-methionine = 4-amino-2-methyl-5-(phosphooxymethyl)pyrimidine + CO + 5'-deoxyadenosine + formate + L-methionine + 3 H(+) [RHEA:24840]
  Cofactors: [4Fe-4S] cluster
  Function: Catalyzes the synthesis of the hydroxymethylpyrimidine phosphate (HMP-P) moiety of thiamine from aminoimidazole ribotide (AIR) in a radical S-adenosyl-L-methionine (SAM)-dependent reaction.
  Evidence for the pathway: by sequence model
Member: Thiazole synthase, gene thiG (BWG_3650), UniProt C5A0T1, EC 2.8.1.10
  [ThiS sulfur-carrier protein]-C-terminal-Gly-aminoethanethioate + 2-iminoacetate + 1-deoxy-D-xylulose 5-phosphate = [ThiS sulfur-carrier protein]-C-terminal Gly-Gly + 2-[(2R,5Z)-2-carboxy-4-methylthiazol-5(2H)-ylidene]ethyl phosphate + 2 H2O + H(+) [RHEA:26297]
  Location: Cytoplasm
  Evidence for the pathway: by sequence model
Member: tRNA sulfurtransferase, gene thiI (BWG_0305), UniProt C4ZTI0, EC 2.8.1.4
  [ThiI sulfur-carrier protein]-S-sulfanyl-L-cysteine + a uridine in tRNA + 2 reduced [2Fe-2S]-[ferredoxin] + ATP + H(+) = [ThiI sulfur-carrier protein]-L-cysteine + a 4-thiouridine in tRNA + 2 oxidized [2Fe-2S]-[ferredoxin] + AMP + diphosphate [RHEA:24176]
  [ThiS sulfur-carrier protein]-C-terminal Gly-Gly-AMP + S-sulfanyl-L-cysteinyl-[cysteine desulfurase] + AH2 = [ThiS sulfur-carrier protein]-C-terminal-Gly-aminoethanethioate + L-cysteinyl-[cysteine desulfurase] + A + AMP + 2 H(+) [RHEA:43340]
  Location: Cytoplasm
  Function: Catalyzes the ATP-dependent transfer of a sulfur to tRNA to produce 4-thiouridine in position 8 of tRNAs, which functions as a near-UV photosensor. Also catalyzes the transfer of sulfur to the sulfur carrier protein ThiS, forming ThiS-thiocarboxylate. This is a step in the synthesis of thiazole, in the thiamine biosynthesis pathway. The sulfur is donated as persulfide by IscS.
  Evidence for the pathway: by sequence model

Sub-pathway: 4-methyl-5-(2-phosphoethyl)-thiazole from 5-(2-hydroxyethyl)-4-methylthiazole
Step 1 of 1: Hydroxyethylthiazole kinase, gene thiM (BWG_1890), UniProt C4ZSI8, EC 2.7.1.50
  5-(2-hydroxyethyl)-4-methylthiazole + ATP = 4-methyl-5-(2-phosphooxyethyl)-thiazole + ADP + H(+) [RHEA:24212]
  Cofactors: Mg(2+)
  Function: Catalyzes the phosphorylation of the hydroxyl group of 4-methyl-5-beta-hydroxyethylthiazole (THZ).
  Evidence for the pathway: by sequence model

Sub-pathway: thiamine phosphate from thiamine
Step 1 of 1: Thiamine kinase, gene thiK (BWG_0954), UniProt C4ZS46, EC 2.7.1.89
  thiamine + ATP => thiamine phosphate + ADP + H(+) [RHEA:12012]
  Evidence for the pathway: by sequence model
